An enzyme class
Reactions measured:
- Cl- + O2 <-> Chlorite

EC 1.13.11.49, chlorite O2-lyase (SABIO-RK enzyme)
Other names: chloride:oxygen oxidoreductase
Class: Oxidoreductases > Acting on single donors with incorporation of molecular oxygen > With incorporation of two atoms of oxygen